An enzyme

[Reaction]
* GDP-alpha-D-mannose = GDP-4-dehydro-alpha-D-rhamnose + H2O

[Reactions in KEGG]
* GDP-mannose <=> GDP-4-dehydro-6-deoxy-D-mannose + H2O (R00888)

[Substrates]
* GDP-alpha-D-mannose

[Products]
* GDP-4-dehydro-alpha-D-rhamnose; H2O

[Pathways]
* Fructose and mannose metabolism (map00051)
* O-Antigen nucleotide sugar biosynthesis (map00541)
* Metabolic pathways (map01100)

Name of this enzyme: GDP-mannose 4,6-dehydratase
EC 4.2.1.47
Class: Lyases > Carbon-oxygen lyases > Hydro-lyases
Systematic name: GDP-alpha-D-mannose 4,6-hydro-lyase (GDP-4-dehydro-alpha-D-rhamnose-forming)
Also called: guanosine 5'-diphosphate-D-mannose oxidoreductase; guanosine diphosphomannose oxidoreductase; guanosine diphosphomannose 4,6-dehydratase; GDP-D-mannose dehydratase; GDP-D-mannose 4,6-dehydratase; Gmd; GDP-mannose 4,6-hydro-lyase; GDP-mannose 4,6-hydro-lyase (GDP-4-dehydro-6-deoxy-D-mannose-forming)

[Comment]
* The bacterial enzyme requires bound NAD+. This enzyme forms the first step in the biosynthesis of GDP-alpha-D-rhamnose and GDP-beta-L-fucose. In Aneurinibacillus thermoaerophilus L420-91T, this enzyme acts as a bifunctional enzyme, catalysing the above reaction as well as the reaction catalysed by EC 1.1.1.281, GDP-4-dehydro-6-deoxy-D-mannose reductase [5]. Belongs to the short-chain dehydrogenase/reductase enzyme family, having homologous structures and a conserved catalytic triad of Lys, Tyr and Ser/Thr residues [6].

[Orthologs]
* GDPmannose 4,6-dehydratase (gmd, GMDS, K01711): human GMDS; Arabidopsis MUR1, GMD1; E. coli gmd

[History]
* EC 4.2.1.47 created 1972, modified 2004

[References]
* ELBEIN AD and HEATH EC. THE BIOSYNTHESIS OF CELL WALL LIPOPOLYSACCHARIDE IN ESCHERICHIA COLI. II. GUANOSINE DIPHOSPHATE 4-KETO-6-DEOXY-D-MANNOSE, AN INTERMEDIATE IN THE BIOSYNTHESIS OF GUANOSINE DIPHOSPHATE COLITOSE. J Biol Chem 240:1926-31 (1965) PMID:14299611
* Liao TH and Barber GA. Purification of guanosine 5'-diphosphate D-mannose oxidoreductase from Phaseolus vulgaris. Biochim Biophys Acta 276:85-93 (1972) PMID:5047712
* Melo A et al. The mechanism of 6-deoxyhexose synthesis. I. Intramolecular hydrogen transfer catalyzed by deoxythymidine diphosphate D-glucose oxidoreductase. J Biol Chem 243:1467-74 (1968) PMID:4869560
* Sullivan FX et al. Molecular cloning of human GDP-mannose 4,6-dehydratase and reconstitution of GDP-fucose biosynthesis in vitro. J Biol Chem 273:8193-202 (1998) PMID:9525924
* Kneidinger B et al. Identification of two GDP-6-deoxy-D-lyxo-4-hexulose reductases synthesizing GDP-D-rhamnose in Aneurinibacillus thermoaerophilus L420-91T. J Biol Chem 276:5577-83 (2001) PMID:11096116
* Mulichak AM et al. Structure of the MUR1 GDP-mannose 4,6-dehydratase from Arabidopsis thaliana: implications for ligand binding and specificity. Biochemistry 41:15578-89 (2002) PMID:12501186
